# The Alkane 1-Monooxygenase (A1MO) Family (TC 9.B.450)

Transporter Classification Database family. Class 9: Incompletely Characterized Transport Systems; subclass 9.B: Putative transport proteins.

The Alkane 1-Monooxygenase (A1MO) Family These enzymes, probably of 6 TMSs, catalyze the hydroxylation of n-alkanes and fatty acids in the presence of a NADH-rubredoxin reductase and rubredoxin (Ruettinger et al. 1977). The reaction catalyzed is: 2 H+ + O2 + octane + 2 reduced [rubredoxin] = H2O + octan-1-ol + 2 oxidized [rubredoxin]. Alkane monooxygenase (AlkB) is a widely occurring integral membrane metalloenzyme that catalyzes the initial step in the functionalization of recalcitrant alkanes with high terminal selectivity (Chai et al. 2023). AlkB enables diverse microorganisms to use alkanes as their sole carbon and energy source. Chai et al. 2023 presented the 48.6-kDa cryo-electron microscopy structure of a natural fusion from Fontimonas thermophila between AlkB and its electron donor AlkG at 2.76 Å resolution. The AlkB portion contains six TMSs with an alkane entry tunnel within its transmembrane domain. A dodecane substrate is oriented by hydrophobic tunnel-lining residues to present a terminal C-H bond toward a diiron active site. AlkG, an [Fe-4S] rubredoxin, docks via electrostatic interactions and sequentially transfers electrons to the diiron center. The archetypal structural complex presented reveals the basis for terminal C-H selectivity and functionalization within this broadly distributed evolutionary class of enzymes (Chai et al. 2023).